ELP3 (SGD:S000006007)
Organism: Saccharomyces cerevisiae S288C
Type: Gene Ontology causal activity model

Annotated activities:
- ELP3 acts in tRNA wobble uridine modification [PMID 18755837]
Other statements:
- ELP3 (located in cytoplasm) [PMID 12139626]
- ELP3 (located in nucleus) [PMID 12139626]
- ELP3 (part of elongator holoenzyme complex) [PMID 11689709]